MNXR103017: Phospholipase A2 (18:1(11Z)/18:2(9Z,12Z))

Reaction: (9Z,12Z)-octadecadienoate + 1-Acyl-sn-glycero-3-phosphoethanolamine (18:1(11Z)) = 1-(11Z-octadecenoyl)-2-(9Z,12Z-octadecadienoyl)-sn-glycero-3-phosphoethanolamine + H2O
Not balanced or not checked.
Compounds:
- (9Z,12Z)-octadecadienoate (MNXM1108069; chebi:30245), C18H31O2, charge -1, SMILES CCCCC/C=C\C/C=C\CCCCCCCC(=O)[O-]
- 1-Acyl-sn-glycero-3-phosphoethanolamine (18:1(11Z)) (MNXM145879; biggM:1agpe18111Z)
- 1-(11Z-octadecenoyl)-2-(9Z,12Z-octadecadienoyl)-sn-glycero-3-phosphoethanolamine (MNXM71650; slm:000031024), C41H76NO8P, charge 0, SMILES CCCCC/C=C\C/C=C\CCCCCCCC(=O)O[C@H](COC(=O)CCCCCCCCC/C=C\CCCCCC)COP(=O)([O-])OCC[NH3+]
- H2O (WATER; mnx:WATER), H2O, charge 0, SMILES [H]O[H]

The same reaction in each source database:
- BiGG PLPSA218111Z1829Z12Z (Phospholipase A2 (18:1(11Z)/18:2(9Z,12Z))): H+ + Linoleic acid (all cis C18:2) n-6 + 1-Acyl-sn-glycero-3-phosphoethanolamine (18:1(11Z)) = H2O H2O + Phosphatidylethanolamine (18:1(11Z)/18:2(9Z,12Z))
